CRABP1 (Homo sapiens): relations recorded in Comparative Toxicogenomics Database
Pathway Commons computed the links between genes from records about chemicals. Many just mean that two genes share a chemical or a treatment in the cited papers.

CRABP1 has its expression controlled by FGF2 [PMID 37664457]; NOG [PMID 27188386].
CRABP1 has its state changed by ABCC1 [PMID 12018890, 23052202, 26598702]; AQP9 [PMID 15336539, 16968895, 19100828, 23563754, 25953102, 26598702]; CSF3 [PMID 22940758, 26598702]; SLC2A1 [PMID 17064664, 26598702].
CRABP1 is affected by 17beta-estradiol [PMID 19619570]; 2,3,7,8-tetrachlorodibenzodioxine [PMID 12377990, 15345368, 19619570]; 5-aza-2'-deoxycytidine [PMID 17438526, 23300844]; 5-fluorouracil [PMID 15352031]; Aflatoxin B2 alpha [PMID 30157460]; Arsenic Trioxide [PMID 26598702]; CGP 52608 [PMID 28238834]; N-methyl-4-phenylpyridinium [PMID 24810058]; aflatoxin B1 [PMID 30157460]; aldehyde [PMID 25014914]; all-trans-retinoic acid [PMID 16012519, 16959971, 21934132]; atrazine [PMID 22378314]; benzo[a]pyrene [PMID 27901495, 30157460]; benzo[e]pyrene [PMID 30157460]; bis(2-ethylhexyl) phthalate [PMID 31163220]; bisphenol A [PMID 37567409, 37664457]; butanal [PMID 26079696]; cadmium atom [PMID 24376830, 35301059]; calcitriol [PMID 26485663]; carmustine [PMID 15980968]; cisplatin [PMID 23300844]; cosmetic [PMID 33325755]; cytarabine [PMID 21198554]; dorsomorphin [PMID 27188386]; entinostat [PMID 26272509, 27188386].
CRABP1 is affected by flame retardant [PMID 33325755]; fonofos [PMID 22847954]; hydrogen peroxide [PMID 21179406]; methapyrilene [PMID 30157460]; methylmercury chloride [PMID 28001369]; panobinostat [PMID 27188386]; parathion [PMID 22847954]; pentanal [PMID 26079696]; perfluorooctanoic acid [PMID 33325755]; phenylmercury acetate [PMID 27188386]; phytoestrogen [PMID 33325755]; plasticiser [PMID 33325755]; propanal [PMID 26079696]; tebuconazole [PMID 30458266]; terbufos [PMID 22847954]; thapsigargin [PMID 22378314]; trichostatin A [PMID 24935251, 26272509, 27188386]; tunicamycin [PMID 22378314]; valproic acid [PMID 23179753, 24383497, 24896083, 24935251, 25979313, 26272509 and 3 more].
CRABP1 is in a complex with RORA.